cannabinoid biosynthesis (MetaCyc pathway)

13 reactions in ModelSEED biochemistry, ordered through shared intermediates.

1. ATP + CoA + Hexanoate <=> PPi + AMP + Hexanoyl-CoA
  acyl coa transferase (c6:0), rxn12288; dG'0 -3.2 +/- 1.6 kcal/mol (dGPredictor)
2. 2 H+ + 2 Malonyl-CoA + Hexanoyl-CoA <=> 2 CoA + 2 CO2 + 3,5-dioxodecanoyl-CoA
  olivetol synthase (triketide synthase), rxn45502
3. H+ + Malonyl-CoA + 3,5-dioxodecanoyl-CoA <=> CoA + CO2 + 3,5,7-Trioxododecanoyl-CoA
  olivetol synthase (tetraketide synthase), rxn43174
4. 3,5,7-Trioxododecanoyl-CoA => CoA + H+ + 2,4-dihydroxy-6-pentylbenzoic acid
  3,5,7-trioxododecanoyl-CoA CoA-lyase (2,4-dihydroxy-6-pentylbenzoate-forming), rxn40123; EC 4.4.1.26
5. Geranyldiphosphate + 2,4-dihydroxy-6-pentylbenzoic acid => PPi + CBGA
  RXN-7853.c, rxn24478; EC 2.5.1.-, 2.5.1.102
6. O2 + CBGA => H2O2 + 1-hydroxy-6,6,9-trimethyl-3-pentyl-6a,7,8,10a-tetrahydro-6H-benzo[c]chromene-2-carboxylic acid
  RXN-7854.c, rxn24479; EC 1.21.3.7, 1.3.3.-
7. H+ + 1-hydroxy-6,6,9-trimethyl-3-pentyl-6a,7,8,10a-tetrahydro-6H-benzo[c]chromene-2-carboxylic acid => CO2 + Dronabinol
  RXN-7857.c, rxn24482
8. CBGA => 2 H+ + Cannabidiolic acid
  RXN-7855.c, rxn24480; EC 1.3.-.-
9. H+ + Cannabidiolic acid => CO2 + Cannabidiol
  RXN-7858.c, rxn24483
10. O2 + CBGA <=> H2O2 + 5-hydroxy-2-methyl-2-(4-methylpent-3-enyl)-7-pentyl-chromene-6-carboxylic acid
  RXN-7856.c, rxn24481; EC 1.3.3.-
11. H+ + 5-hydroxy-2-methyl-2-(4-methylpent-3-enyl)-7-pentyl-chromene-6-carboxylic acid => CO2 + Cannabichromene
  RXN-7859.c, rxn24484
12. O2 + CBGA => H2O2 + Cannabidiolic acid
  cannabigerolate:oxygen oxidoreductase (cyclizing, cannabidiolate-forming), rxn40049; EC 1.21.3.8
13. Acceptor + CBGA <=> 5-hydroxy-2-methyl-2-(4-methylpent-3-enyl)-7-pentyl-chromene-6-carboxylic acid + Donor-H2
  unnamed reaction, rxn44382; EC 1.21.99.-

Classes: Terpenophenolic Biosynthesis; Secondary Metabolite Biosynthesis